MNXR200918: reaction in the MetaNetX namespace

Reaction: 1-(9Z,12Z)-octadecadienoyl-sn-glycero-3-phosphocholine + 1',3'-bis-[1,2-di-(9Z,12Z-octadecadienoyl)-sn-glycero-3-phospho]-glycerol = 1'-[1,2-di-(9Z,12Z-octadecadienoyl)-sn-glycero-3-phospho]-3'-[1-(9Z,12Z-octadecadienoyl)-sn-glycero-3-phospho]-glycerol + 1,2-di-(9Z,12Z-octadecadienoyl)-sn-glycero-3-phosphocholine
Mass and charge balanced.

The same reaction in each source database:
- Rhea 67456: 1,2-di-(9Z,12Z-octadecadienoyl)-sn-glycero-3-phosphocholine + 1'-[1,2-di-(9Z,12Z-octadecadienoyl)-sn-glycero-3-phospho]-3'-[1-(9Z,12Z-octadecadienoyl)-sn-glycero-3-phospho]-glycerol = 1-(9Z,12Z)-octadecadienoyl-sn-glycero-3-phosphocholine + 1',3'-bis-[1,2-di-(9Z,12Z-octadecadienoyl)-sn-glycero-3-phospho]-glycerol
